Organism: Homo sapiens
Source: UniProt tissue, tissue

Members (976):
- A1CF, A2ML1, AADAC, ABCB10, ABCC3, ABCG2, ABCG5, ABCG8, ABHD14B, ABI2, ACACB, ACKR4, ACP4, ACP6, ACVR1C, ADAM15, ADAM28, ADAMTS20, ADAMTSL4, ADAP2, ADGRA2, ADI1, ADIPOR1, ADIPOR2, ADNP, AFAP1L1, AGPAT1, AGR2, AGR3, AHRR, AIG1, AKAP1, AKR1B10, AKR1C3, AKR1D1, AKR7A3, ALKBH2, ALKBH3, AMIGO2, AMN, ANAPC11, ANGPTL1, ANGPTL2, ANKRD37, ANP32E, ANTXR2, ANXA13, AOC3, AP2A1, APC
- APCDD1, APH1B, APLNR, APOL2, APOL6, AQP10, AQP8, ARHGAP8, ARHGEF5, ARID1A, ARID3A, ARID4B, ARMCX1, ARMCX2, ARRDC3, ASF1B, ASMTL, ASXL1, ATM, ATP10B, ATP2A3, AURKA, AURKB, AVEN, B3GALT5, B3GNT3, B3GNT4, B3GNT5, B3GNT6, B3GNT8, B3GNTL1, B4GALNT2, B4GALNT3, B4GALT6, B4GAT1, BACE2, BAG1, BANF1, BANF2, BAX, BCAS1, BCAS3, BCL2L11, BCL2L12, BCL9, BCO1, BEST2, BEST4, BIN2, BIRC5
- BIVM, BLNK, BMP2, BNC2, BTBD10, BTNL3, BTNL8, BUB1, C11orf24, C1D, C1QTNF3, C1RL, CA12, CA13, CA14, CABLES1, CACNA1G, CACNB3, CAMKMT, CAPS2, CARMIL1, CARMIL2, CASP1, CASP10, CBR3, CC2D2A, CCAR1, CCDC68, CCDC80, CCL13, CCL17, CCL19, CCL20, CCL8, CCNDBP1, CCNE2, CCNG1, CCP110, CCR10, CD164, CD300LF, CDC123, CDCA4, CDHR2, CDHR5, CDIPT, CDX2, CEACAM3, CECR2, CENPU
- CENPW, CEP43, CES2, CES3, CHEK1, CHEK2, CHMP4B, CHPF, CHPT1, CHRDL2, CHST5, CHSY1, CIDEB, CIDEC, CILK1, CLCA2, CLCA4, CLCN3, CLDN15, CLEC12B, CLECL1P, CLMP, CLOCK, CMAS, CMBL, CNOT1, CNTNAP1, CNTROB, COASY, COL21A1, COL6A5, COLEC12, COX6A2, CPTP, CRB3, CREB3L2, CRIPTO3, CRISP3, CRTAM, CRTC2, CRTC3, CRY2, CTAGE3P, CTF1, CTNNB1, CTNND1, CTSC, CTSF, CX3CL1, CYP1B1
- CYP2A13, CYP2S1, CYP2W1, CYP4F12, CYP4X1, CYP7B1, CYS1, CYSLTR1, DARS1, DAZAP2, DCLK1, DDX28, DEDD2, DEFB103B, DELE1, DERA, DGKH, DHRS11, DHRS7, DHRS9, DHX32, DIP2B, DLC1, DLGAP5, DNAJA1, DNAJC9, DNMT1, DNMT3A, DNMT3B, DNPH1, DOCK1, DOCK2, DPH1, DPH2, DPP4, DRG1, DRG2, DSE, DUOX2, DUSP23, DYNLRB1, DYNLRB2, DYNLT1, DYRK1B, EAF1, EAF2, EBAG9, EDNRA, EED, EFNA4
- EHF, ELAC2, ELF1, ELF2, ELF3, ELF4, ELMOD2, EMD, EMILIN1, ENPP7, ENTPD2, ENTPD5, ENTR1, EOLA1, EPB41L4A, EPHB4, EPPK1, EPSTI1, EREG, ERV3-1, ERVFRD-1, ERVW-1, ESR2, ETV1, EXO1, EZH2, F2RL1, FA2H, FAF1, FAM110C, FAM3B, FAM53B, FASTKD1, FASTKD2, FASTKD3, FASTKD5, FATE1, FBLN5, FBXO16, FDCSP, FERMT1, FHL1, FILIP1L, FLG, FLG2, FNDC5, FOCAD, FOLH1, FOXE1, FOXK1
- FRK, FRYL, FTMT, FUT2, FUT3, FUT5, FUT6, FUT9, FXYD1, FZD2, FZD4, FZD6, G6PC3, GABBR1, GAL3ST2, GAL3ST4, GALNT12, GALNT14, GALNT15, GALNT3, GALNT6, GALNT8, GALNT9, GAS2L2, GASK1A, GBA2, GBA3, GCNT3, GDF15, GIMAP4, GIMAP8, GIN1, GIPC2, GJD3, GLI3, GLIS2, GLRX2, GLRX3, GMDS, GMPR2, GNAQ, GNE, GOLM1, GPC6, GPHB5, GPR15LG, GPR84, GPRC5A, GPRC5B, GPRC5D
- GPRC6A, GREM1, GRHL3, GSTO1, GTDC1, GUCA2A, GUCY1A2, GULP1, HACD2, HAUS7, HCFC2, HELLS, HELZ2, HEPH, HGD, HHLA2, HIC1, HID1, HIPK3, HJURP, HMBOX1, HMGCS2, HNF4G, HNRNPDL, HR, HRH4, HS3ST5, HSD11B2, HSDL1, HTR3C, HUS1B, IDO2, IFT81, IGF2BP2, IGSF1, IKBKE, IL17RB, IL17RC, IL17RD, IL18R1, IL18RAP, IL1RAPL1, IL1RL1, IL22RA1, IL27RA, IL31, IL34, IL36B, IL37, ILDR2
- ING1, INMT, INSR, INTS14, IPMK, IRAG1, IRGM, IRX2-DT, ISG20, ISYNA1, ITGA11, ITGA6, ITGA7, ITGB1BP1, ITGB3BP, ITGB4, ITLN1, JAZF1, JPT1, KANK2, KANK4, KCMF1, KCNA4, KCNB1, KCNE1, KCNE2, KCNG3, KCNG4, KCNK1, KCNK10, KCNK3, KCNK6, KCNQ1, KCNV2, KHDRBS2, KIF15, KIF1B, KIF4A, KIF7, KLF6, KLK1, KLK14, KLK6, KMT2B, KNG1, KNL1, KPNA4, KRBOX4, KRT18, KRT24
- KRT40, KRT7, KTN1, LAMP2, LAMP3, LCE1A, LCE1B, LCE1C, LCE1D, LCE1E, LCE1F, LCE2A, LCE2B, LCE2C, LCE2D, LCE3A, LCE3B, LCE3C, LCE3D, LCE3E, LCE4A, LCE5A, LCN2, LDB1, LDLRAP1, LEMD2, LETMD1, LGR5, LHFPL1, LHFPL6, LIPH, LMBR1L, LMOD1, LNPEP, LPAR1, LPAR2, LPAR3, LPGAT1, LPIN2, LRAT, LRP10, LRP3, LRRC1, LRRC26, LRRC3, LXN, LY6H, LY75, LZTFL1, LZTS1
- LZTS2, MADCAM1, MADD, MAFIP, MAGI1, MALT1, MAP1S, MAP3K14, MAPK8IP2, MAST4, MCM8, MCRS1, MEFV, MERTK, METTL3, MIA2, MICA, MICB, MKRN2, MLF1, MLH1, MLLT11, MLX, MMP15, MMP17, MNAT1, MOGAT2, MOGAT3, MR1, MRC2, MRPL43, MRTFA, MSMB, MSRB2, MST1R, MTMR4, MTSS1, MUC12, MUC15, MUC2, MUC3A, MUC4, MUL1, MYH14, MYO5C, MYO6, MYOCD, NAA15, NAALADL1, NAGLU
- NBEAL1, NCKIPSD, NDN, NDRG1, NEDD8, NEK8, NENF, NEU4, NF1, NFE2, NHP2, NIBAN1, NICN1, NIPBL, NIPSNAP3A, NIT2, NKD1, NKRF, NKX3-2, NLGN2, NLRC4, NLRP1, NLRP10, NMES1, NOC3L, NOD1, NOX1, NOXA1, NOXO1, NPFFR2, NPSR1, NPY4R, NR1I2, NR3C1, NRG3, NTN1, NTSR1, NUFIP1, NUPR1, OASL, OLFM4, OSBPL3, OTOGL, P3H4, PAFAH1B3, PAK1IP1, PAK4, PALLD, PAPPA, PAPSS1
- PAQR5, PARP10, PARP2, PARP3, PATJ, PBOV1, PCSK7, PDCD2L, PDCL3, PDE6D, PDE8A, PDE9A, PDGFC, PDGFD, PDGFRL, PDIA3, PDLIM1, PDPK1, PDS5A, PDZRN3, PGF, PGLYRP3, PGLYRP4, PHF19, PHF20, PHF7, PI4K2A, PIAS4, PIBF1, PID1, PIGZ, PIH1D1, PIK3CD, PIM2, PIM3, PIMREG, PITPNM2, PLA1A, PLA2G10, PLA2G15, PLA2G2A, PLA2G2D, PLA2G3, PLAAT2, PLCXD3, PLEKHA1, PLEKHA2, PLEKHM1, PLK1, PLPPR5
- PLS1, PLSCR1, PLSCR4, PLTP, PLXND1, PMS2P1, PMS2P2, PNN, PNO1, POGLUT1, POLK, POMZP3, POU5F1B, PPIL2, PPP1R14D, PPP6R3, PPRC1, PRAC2, PRAF2, PRDM5, PRG2, PROKR1, PRPF40B, PRSS8, PRUNE2, PSAT1, PSMC3IP, PSMG1, PSMG2, PTCHD3, PTGDR2, PTK6, PTK7, PTPN18, PTPRH, PTPRK, PTPRT, PTPRU, PTTG2, PUF60, PXDN, PXYLP1, PYCARD, QRFP, RAB2B, RAB32, RAB41, RAB43, RAD51, RAD51AP1
- RAD51D, RAD54B, RAET1G, RALGPS1, RASSF6, RBM14, RBM20, RBM23, RDH11, RELL2, RELT, RETNLB, RFFL, RFX6, RGCC, RHBDF1, RHPN2, RNASEL, RNF11, RNF115, RNF34, RNPC3, RPAIN, RPL17, RPRD1B, RPS6KC1, RSF1, RTKN, RTKN2, RTP3, RXFP4, S100A14, S100A16, S100A8, S100A9, SAPCD2, SCART1, SCGN, SDCCAG8, SDF2L1, SDR16C5, SELENBP1, SELENOW, SEMA3C, SEMA4D, SEPTIN14P20, SERPINA2, SF1, SFRP2, SGPP2
- SH2D2A, SH3BP5, SH3D19, SH3GLB1, SH3GLB2, SHF, SI, SIAE, SIGLEC9, SIGMAR1, SIKE1, SIL1, SIRPA, SIVA1, SIX6OS1, SLA2, SLC10A4, SLC10A6, SLC10A7, SLC15A4, SLC17A4, SLC17A5, SLC22A15, SLC23A1, SLC25A19, SLC25A21, SLC25A33, SLC26A1, SLC26A3, SLC27A2, SLC27A4, SLC2A7, SLC30A10, SLC30A6, SLC35B2, SLC35B3, SLC35D2, SLC39A4, SLC39A5, SLC39A8, SLC39A9, SLC44A4, SLC4A4, SLC4A5, SLC4A7, SLC51A, SLC51B, SLC5A11, SLC6A14, SLC6A19
- SLC6A8, SLC7A5, SLC9A2, SLCO1B1, SLCO2B1, SLCO4A1, SLURP2, SMAGP, SMC4, SMIM29, SNAI2, SNCG, SORBS2, SORT1, SOX10, SOX12, SOX13, SOX17, SOX18, SOX7, SP110, SP140, SPAG1, SPAG5, SPARCL1, SPDYA, SSC5D, SSPN, SSTR2, SSX1, SSX2, ST6GAL2, STC2, STK10, STK40, STMN1, STRADB, SUCLG2, SULF1, SULT1A3, SUSD2, SYBU, SYNCRIP, TACC1, TAOK1, TBC1D23, TBC1D4, TBRG4, TERF2, TET3
- TFAP2D, TFEC, TFF3, THUMPD2, TICAM2, TINAGL1, TIRAP, TLK2, TM4SF1, TMEM150B, TMEM183BP, TMEM9, TMEM97, TMPRSS11A, TMPRSS2, TMSB15B, TNFRSF10D, TNFRSF11A, TNFRSF19, TNFRSF21, TNFRSF25, TNFRSF6B, TNFSF12, TNFSF15, TNIP3, TNK1, TNKS2, TNS4, TOP2A, TOP2B, TOPORS, TP53, TP53BP2, TP53TG5, TP73, TPD52, TPSD1, TRAF5, TRAF7, TRDMT1, TREX1, TREX2, TRIB3, TRIM16, TRIM28, TRIM32, TRIM33, TRIM34, TRIP10, TRPC3
- TRPM5, TRPM6, TRPM8, TRPV5, TRPV6, TSPAN8, TSSK6, TSTD1, TTBK1, TTLL3, TTYH3, TUSC1, TUSC3, TWF1, TWNK, TXNRD2, UBE2K, UBE2V2, UBE4B, UBXN2A, UEVLD, UGDH, UGT1A1, UGT1A10, UGT1A3, UGT1A4, UGT1A5, UGT1A6, UGT1A7, UGT1A8, UGT1A9, UNC80, USH1C, USP25, UTP20, UTP25, VEGFC, VEGFD, VPS13B, VPS35, VPS45, VSIG2, WASF1, WFDC2, WHAMM, WIPF1, WIPF2, WNK2, WNK4, WNT2B
- WWC1, XCL1, XPNPEP2, XPO1, XRN2, XRRA1, YPEL4, YY1AP1, YY2, ZBTB49, ZBTB7A, ZC3HC1, ZFAND5, ZFYVE16, ZG16, ZG16B, ZIK1, ZMIZ1, ZNF174, ZNF22, ZNF263, ZNF284, ZNF468, ZNF593, ZNF71, ZNRF2

Category: Colon